Mg-protoporphyrin IX 13-monomethyl ester (cpd40089) in ModelSEED biochemistry

formula C35H33MgN4O4, charge -1; SMILES C=CC1=C(C)C2=Cc3c(C=C)c(C)c4[n]3[Mg-2]35[n]6c(c(C)c(CCC(=O)OC)c6=CC6=[N+]3C(=C4)C(C)=C6CCC(=O)[O-])=CC1=[N+]25; InChIKey CIGZGPHQVCZXPO-NCCDZXNNSA-M

Synonyms: magnesium protoporphyrinate 13-monomethyl ester

ChEBI 60491

Formed in:
- S-Adenosyl-L-methionine + Mg-protoporphyrin IX <=> S-Adenosyl-homocysteine + Mg-protoporphyrin IX 13-monomethyl ester (rxn49165)
Consumed in:
- NADPH + O2 + H+ + Mg-protoporphyrin IX 13-monomethyl ester => H2O + NADP + Mg-13(1)-hydroxyprotoporphyrin 13-monomethyl ester (rxn49611)
- 3 NADPH + 3 O2 + 3 H+ + Mg-protoporphyrin IX 13-monomethyl ester => 5 H2O + 3 NADP + 3,8-divinyl protochlorophyllide a (rxn50156)
- H2O + 3 S-Adenosyl-L-methionine + Mg-protoporphyrin IX 13-monomethyl ester <=> 3 L-Methionine + 3 H+ + 3 5'-Deoxyadenosine + 3,8-divinyl protochlorophyllide a (rxn52746)
- H2O + S-Adenosyl-L-methionine + Mg-protoporphyrin IX 13-monomethyl ester <=> L-Methionine + H+ + 5'-Deoxyadenosine + Mg-13(1)-hydroxyprotoporphyrin 13-monomethyl ester (rxn52747)